EC 2.5.1.21: squalene synthase (BRENDA) (part 2 of 5)
Reaction: 2 (2E,6E)-farnesyl diphosphate + NAD(P)H + H+ = squalene + 2 diphosphate + NAD(P)+

Sealey-Cardona, M.; Cammerer, S.; Jones, S.; Ruiz-Perez, L.M.; Brun, R.; Gilbert, I.H.; Urbina, J.A.; Gonzalez-Pacanowska, D. Kinetic characterization of squalene synthase from Trypanosoma cruzi: selective inhibition by quinuclidine derivatives (2007), Antimicrob. Agents Chemother., 51, 2123-2129.
Organisms: Trypanosoma cruzi
Substrates and products: farnesyl diphosphate + NAD(P)H + H+ -> squalene + diphosphate + NAD(P)+
Cofactors: NADPH
Inhibitors (-): (3R)-3-[[3-(benzyloxy)phenyl]ethynyl]-1-azabicyclo[2.2.2]octan-3-ol (IC50: 1500 nM); 3-(biphenyl-4-ylmethyl)-1-azabicyclo[2.2.2]oct-2-ene (IC50: 730 nM); 3-[[4-(benzyloxy)phenyl]ethynyl]-1-azabicyclo[2.2.2]oct-2-ene (IC50: 830 nM); E5700 (IC50: 0.84 nM); ER119884 (IC50: 3.52 nM); ethyl 4-(1-azabicyclo[2.2.2]oct-2-en-3-yl)benzoate (IC50: 50 nM)
IC50: 0.00000084 mM for E5700 (IC50: 0.84 nM); 0.00000352 mM for ER119884 (IC50: 3.52 nM); 0.00005 mM for ethyl 4-(1-azabicyclo[2.2.2]oct-2-en-3-yl)benzoate (IC50: 50 nM); 0.00073 mM for 3-(biphenyl-4-ylmethyl)-1-azabicyclo[2.2.2]oct-2-ene (IC50: 730 nM); 0.00083 mM for 3-[[4-(benzyloxy)phenyl]ethynyl]-1-azabicyclo[2.2.2]oct-2-ene (IC50: 830 nM); 0.0015 mM for (3R)-3-[[3-(benzyloxy)phenyl]ethynyl]-1-azabicyclo[2.2.2]octan-3-ol (IC50: 1500 nM)
KM: 0.00525 mM for farnesyl diphosphate (in 50 mM morpholinepropanesulfonic acid-NaOH buffer (pH 7.4), 20 mM MgCl2, 5 mM 3-[(3-cholamidopropyl)-dimethylammonio]-1-propanesulfonate, 1% Tween 80, 10 mM dithiothreitol, 0.025 mg/ml bovine serum albumin, 0.25 mM NADPH, at 37°C); 0.02334 mM for NADPH (in 50 mM morpholinepropanesulfonic acid-NaOH buffer (pH 7.4), 20 mM MgCl2, 5 mM 3-[(3-cholamidopropyl)-dimethylammonio]-1-propanesulfonate, 1% Tween 80, 10 mM dithiothreitol, 0.025 mg/ml bovine serum albumin, 0.25 mM NADPH, at 37°C)
Specific activity: 0.1 µmol/min/mg (truncated protein, soluble extract); 0.459 µmol/min/mg (truncated protein, after 4.5fold purification)
Molecular weight: 41670 Da (SDS-PAGE, estimated molecular mass)
Storage: -80°C, 25 mM sodium phosphate (pH 7.4, containing 20 mM NaCl, 2 mM dithiothreitol, 1 mM EDTA, 40% glycerol, 10% methanol, 1 mM phenylmethylsulfonyl fluoride, 0.01 mM leupeptin, 0.001 mM pepstatin), extended periods of time, no loss of activity
Cloning: expressed in Escherichia coli, several truncated versions of SQS with a His tag attached to the amino terminus
Purification: HiTrap nickel-chelating column chromatography and MonoQ HR5/5 anion-exchange column chromatography
Names used: farnesyl-diphosphate farnesyltransferase; SQS

Charlton-Menys, V.; Durrington, P.N. Squalene synthase inhibitors: clinical pharmacology and cholesterol-lowering potential (2007), Drugs, 67, 11-16.
Organisms: Homo sapiens
Substrates and products: farnesyl diphosphate + NAD(P)H + H+ -> squalene + diphosphate + NAD(P)+
Cofactors: NAD(P)H
Inhibitors (-): BMS-187745; BMS-188494; EP2302; ER-27856; simvastatin; TAK-475
Source tissue: Hep-G2 cell

Brusselmans, K.; Timmermans, L.; Van de Sande, T.; Van Veldhoven, P.P.; Guan, G.; Shechter, I.; Claessens, F.; Verhoeven, G.; Swinnen, J.V. Squalene synthase, a determinant of raft-associated cholesterol and modulator of cancer cell proliferation (2007), J. Biol. Chem., 282, 18777-18785.
Organisms: Homo sapiens
Substrates and products: farnesyl diphosphate + farnesyl diphosphate -> diphosphate + presqualene diphosphate
Inhibitors (-): zaragozic acid A (0.04 mM)
Source tissue: prostate cancer cell line
Application: medicine (potential target for antineoplastic intervention)
Names used: SQS

Okazaki, H.; Tazoe, F.; Okazaki, S.; Isoo, N.; Tsukamoto, K.; Sekiya, M.; Yahagi, N.; Iizuka, Y.; Ohashi, K.; Kitamine, T.; Tozawa, R.; Inaba, T.; Yagyu, H.; Okazaki, M.; Shimano, H.; Shibata, N.; Arai, H.; Nagai, R.Z.; Kadowaki, T.; Osuga, J.; Ishibashi, S. Increased cholesterol biosynthesis and hypercholesterolemia in mice overexpressing squalene synthase in the liver (2006), J. Lipid Res., 47, 1950-1958.
Organisms: Mus musculus
Source tissue: liver
Cloning: expressed in Mus musculus C57BL/6
Names used: farnesyl-diphosphate:farnesyldiphosphate farnesyltransferase

Bedi, M.; Niesen, M.; Lopez, D. Inhibition of squalene synthase upregulates PCSK9 expression in rat liver (2008), Arch. Biochem. Biophys., 470, 116-119.
Organisms: Rattus norvegicus
Inhibitors (-): zaragozic acid A (inhibition of squalene synthase. Administration also significantly increases the rate of degradation of hepatic low density lipoprotein receptor protein, and increases proprotein convertase subtilisin/kexin type 9 mRNA and protein levels in concert with an increase in hepatic low density lipoprotein receptor mRNA levels, low density lipoprotein turnover, and decreases in serum cholesterol levels)
Source tissue: liver

Paradise, E.M.; Kirby, J.; Chan, R.; Keasling, J.D. Redirection of flux through the FPP branch-point in Saccharomyces cerevisiae by down-regulating squalene synthase (2008), Biotechnol. Bioeng., 100, 371-378.
Organisms: Saccharomyces cerevisiae
Variants: downregulation of expression by replacing its native promoter with the methionine-repressible MET3 promoter. Under certain culture conditions amorphadiene production increases fivefold upon ERG9 repression. With increasing flux to amorphadiene, squalene and ergosterol production each decrease. The levels of these three metabolites are dependent not only upon the level of ERG9 repression, but also the timing of its repression relative to the induction of amorphadiene synthase and genes responsible for enhancing flux to farnesyl diphosphate
Names used: Erg9

Do, R.; Pare, G.; Montpetit, A.; Hudson, T.J.; Gaudet, D.; Engert, J.C. K45R variant of squalene synthase increases total cholesterol levels in two study samples from a French Canadian population (2008), Hum. Mutat., 29, 689-694.
Organisms: Homo sapiens
Protein: a French Canadian population
Variants: K45R (single nuceotide polymorphism. Mutation is associated with increased total cholesterol and non-high-density lipoprotein cholesterol. Mutation also influences low-density lipolrotein cholesterol and triglycerides)
Application: medicine (single nuceotide polymorphism K45R, i.e. rs11549147:A>G is associated with increased total cholesterol and non-high-density lipoprotein cholesterol. Mutation also influences low-density lipolrotein cholesterol and triglycerides)

Lee, S.; Poulter, C.D. Cloning, solubilization, and characterization of squalene synthase from Thermosynechococcus elongatus BP-1 (2008), J. Bacteriol., 190, 3808-3816.
Organisms: Thermosynechococcus vestitus
Substrates and products: 2 farnesyl diphosphate -> presqualene diphosphate + diphosphate (product: in absence of NADPH, formation of presqualene diphosphate); farnesyl diphosphate + NADPH + H+ -> squalene + diphosphate + NADP+ (product: sole product)
Metals and ions: Mg2+ (required)
Activators (+): NADPH (maximal activity at 2 mM); Tween 80 (maximal activity at 2% v/v)
Inhibitors (-): zaragozic acid A (pH 7.2, 37°C)
IC50: 0.0000955 mM for zaragozic acid A (pH 7.2, 37°C)
KM: 0.00097 mM for farnesyl diphosphate (pH 7.2, 37°C)
kcat: 1.74 s-1 for farnesyl diphosphate
Subunits: x * 42000, SDS-PAGE, x * 41886, electrospray mass spectrometry, x * 39900, calculated
Molecular weight: 39900 Da (x * 42000, SDS-PAGE, x * 41886, electrospray mass spectrometry, x * 39900, calculated); 41886 Da (x * 42000, SDS-PAGE, x * 41886, electrospray mass spectrometry, x * 39900, calculated); 42000 Da (x * 42000, SDS-PAGE, x * 41886, electrospray mass spectrometry, x * 39900, calculated)
pH optimum: 7.6
Temperature optimum: 60 °C
Storage: -80°C, stable for at least 6 months
Cloning: expression in Escherichia coli, His-tagged protein found exclusively in inclusion bodies
Purification: recombinant His-tagged protein found exclusively in inclusion bodies. Solubilization in presence of glycerol

Huang, Z.; Jiang, K.; Pi, Y.; Hou, R.; Liao, Z.; Cao, Y.; Han, X.; Wang, Q.; Sun, X.; Tang, K. Molecular cloning and characterization of the yew gene encoding squalene synthase from Taxus cuspidata (2007), J. Biochem. Mol. Biol., 40, 625-635.
Organisms: Taxus cuspidata
Protein: SqS (A9NJG0)
Source tissue: constitutive expression in all tissues examined; root (highest expression)
Subunits: x * 46460, calculated
Molecular weight: 46460 Da (x * 46460, calculated)
pI: 6.5 (calculated)

Zhao, M.W.; Liang, W.Q.; Zhang, D.B.; Wang, N.; Wang, C.G.; Pan, Y.J. Cloning and characterization of squalene synthase (SQS) gene from Ganoderma lucidum (2007), J. Microbiol. Biotechnol., 17, 1106-1112.
Organisms: Ganoderma lucidum
Protein: SQS (A0SJQ5)
Source tissue: mycelium (expression level is relatively low in mycelia incubated for 12 days, increases after 14 to 20 days of incubation, and reaches a relatively high level in the mushroom primordia); primordium (expression level is relatively low in mycelia incubated for 12 days, increases after 14 to 20 days of incubation, and reaches a relatively high level in the mushroom primordia)
Variants: functional complementation Ganoderma lucida squalene synthase in a squalene synthase-deficient strain of Saccharomyces cerevisiae

Choi, S.W.; Hur, N.Y.; Ahn, S.C.; Kim, D.S.; Lee, J.K.; Kim, D.O.; Park, S.K.; Kim, B.Y.; Baik, M.Y. Isolation and structural determination of squalene synthase inhibitor from Prunus mume fruit (2007), J. Microbiol. Biotechnol., 17, 1970-1975.
Organisms: Sus scrofa
Inhibitors (-): chlorogenic acid
IC50: 0.0001 mM for chlorogenic acid (pH 7.4, 37°C)
Source tissue: liver

Busquets, A.; Keim, V.; Closa, M.; del Arco, A.; Boronat, A.; Arro, M.; Ferrer, A. Arabidopsis thaliana contains a single gene encoding squalene synthase (2008), Plant Mol. Biol., 67, 25-36.
Organisms: Arabidopsis thaliana
Protein: SQS2 (O23118), SQS1 (P53799) (SQS2 (O23118): isoform Sqs2, lacking enzymatic activity due to the presence of an unusual Ser replacing the highly conserved Phe at position 287; SQS1 (P53799): isoform Sqs1. Sqs1 is the only functional squalene synthase in Arabidopsis thaliana. Isoform Sqs2 has no squalene synthase activity)
Localisation: endoplasmic reticulum (localization depends on the protein's N-terminal hydrophobic transmembrane domain)
Source tissue: cotyledon (petiole of cotyledon); hypocotyl (of seedling); leaf (vascular tissue of leaf); isoform Sqs1 is widely expressed in all tissues throughout plant development
Variants: expression as fusion protein after replacement of the 69 C-terminal residues of SQS2 by the111 C-terminal residues of the Schizosaccharomyces pombe. Like wild-type, the fusion protein has no catalytic activity
Cloning: expression as green fluorescent protein-tagged version in onion; expression in Escherichia coli

Seiki, S.; Frishman, W.H. Pharmacologic inhibition of squalene synthase and other downstream enzymes of the cholesterol synthesis pathway: a new therapeutic approach to treatment of hypercholesterolemia (2009), Cardiol. Rev., 17, 70-76.
Organisms: Callithrix sp., Canis lupus familiaris, Cavia porcellus, Cricetus cricetus, Homo sapiens, Macaca sp., Mus musculus, Oryctolagus cuniculus, Rattus norvegicus
Cofactors: NADH [Cavia porcellus, Mus musculus, Homo sapiens, Rattus norvegicus, Oryctolagus cuniculus, Canis lupus familiaris, Callithrix sp., Cricetus cricetus, Macaca sp.]; NADPH [Cavia porcellus, Mus musculus, Homo sapiens, Rattus norvegicus, Oryctolagus cuniculus, Canis lupus familiaris, Callithrix sp., Cricetus cricetus, Macaca sp.]
Metals and ions: Mg2+ (cofactor) [Cavia porcellus, Mus musculus, Homo sapiens, Rattus norvegicus, Oryctolagus cuniculus, Canis lupus familiaris, Callithrix sp., Cricetus cricetus, Macaca sp.]
Inhibitors (-): BMS 187745 (decrease of cholesterol or LDL) [Homo sapiens]; BMS-188494 (decrease of cholesterol or LDL) [Homo sapiens]; BMS-188494 (no induction of myotoxicity) [Rattus norvegicus]; EP2302 (decrease of cholesterol or LDL) [Homo sapiens]; EP2302 (decrease of cholesterol and triglyceride biosynthesis) [Oryctolagus cuniculus]; EP2306 (decrease of cholesterol or LDL) [Homo sapiens]; EP2306 (decrease of cholesterol and triglyceride biosynthesis) [Oryctolagus cuniculus]; ER-27856 (decrease of cholesterol biosynthesis) [Macaca sp., Rattus norvegicus]; ER-28448 (decrease of cholesterol biosynthesis) [Macaca sp., Rattus norvegicus]; fenofibrate [Cricetus cricetus]; lapaquistat (lipid-lowering effect) [Callithrix sp., Canis lupus familiaris, Macaca sp., Rattus norvegicus]; lapaquistat (decrease of cholesterol or LDL) [Homo sapiens]; RPR107393 (reduction in plasma cholesterol concentrations) [Callithrix sp.]; RPR107393 (reduction of plasman cholesterol concentrations) [Rattus norvegicus]; squalestatin (hypolipidemic effects but potential toxicity because of high levels of urinary dicarboxylic acid) [Canis lupus familiaris, Rattus norvegicus]; YM-53601 (decrease of non-high-density lipoprotein cholesterol) [Cavia porcellus, Cricetus cricetus, Macaca sp.]; zaragozic acid (hypolipidemic effects but potential toxicity because of high levels of urinary dicarboxylic acid) [Canis lupus familiaris, Rattus norvegicus]
Function: metabolism (part of cholesterol synthesis pathway) [Cavia porcellus, Mus musculus, Homo sapiens, Rattus norvegicus, Oryctolagus cuniculus, Canis lupus familiaris, Callithrix sp., Cricetus cricetus, Macaca sp.]; physiological function (influence on regulation of cholesterol metabolism) [Cavia porcellus, Mus musculus, Rattus norvegicus, Oryctolagus cuniculus, Canis lupus familiaris, Callithrix sp., Cricetus cricetus, Macaca sp.]
Localisation: endoplasmic reticulum [Cavia porcellus, Mus musculus, Homo sapiens, Rattus norvegicus, Oryctolagus cuniculus, Canis lupus familiaris, Callithrix sp., Cricetus cricetus, Macaca sp.]; peroxisome [Cavia porcellus, Mus musculus, Homo sapiens, Rattus norvegicus, Oryctolagus cuniculus, Canis lupus familiaris, Callithrix sp., Cricetus cricetus, Macaca sp.]
Source tissue: hepatocyte [Cavia porcellus, Mus musculus, Homo sapiens, Rattus norvegicus, Oryctolagus cuniculus, Canis lupus familiaris, Callithrix sp., Cricetus cricetus, Macaca sp.]
Application: medicine (aim of inhibitors in treatment of hypercholesterolemia) [Homo sapiens]
Names used: squalene synthase [Cavia porcellus, Mus musculus, Homo sapiens, Rattus norvegicus, Oryctolagus cuniculus, Canis lupus familiaris, Callithrix sp., Cricetus cricetus, Macaca sp.]

Do, R.; Kiss, R.S.; Gaudet, D.; Engert, J.C. Squalene synthase: a critical enzyme in the cholesterol biosynthesis pathway (2009), Clin. Genet., 75, 19-29.
Organisms: Cavia porcellus, Homo sapiens, Macaca mulatta, Mus musculus, Oryctolagus cuniculus, Rattus norvegicus
Natural substrates and products: 2 farnesyl diphosphate -> presqualene diphosphate + diphosphate [Cavia porcellus, Mus musculus, Homo sapiens, Rattus norvegicus, Oryctolagus cuniculus, Macaca mulatta]; presqualene diphosphate + NAD(P)H + H+ -> squalene + diphosphate + NAD(P)+ [Cavia porcellus, Mus musculus, Homo sapiens, Rattus norvegicus, Macaca mulatta]; presqualene diphosphate + NADPH + H+ -> squalene + diphosphate + NADP+ [Oryctolagus cuniculus]
Metals and ions: Mg2+ (cofactor) [Cavia porcellus, Mus musculus, Homo sapiens, Rattus norvegicus, Oryctolagus cuniculus, Macaca mulatta]
Inhibitors (-): atorvastatin [Homo sapiens]; BMS-188494 [Homo sapiens]; RPR107393 [Homo sapiens]; RPR107393 (inhibition of cholesterol biosynthesis and reduced plasma total cholesterol levels) [Rattus norvegicus]; T-91485 [Homo sapiens]; TAK-475 [Homo sapiens, Mus musculus, Oryctolagus cuniculus]; YM-53601 (reduction of non-high-density lipoprotein cholesterol concentrations) [Cavia porcellus, Macaca mulatta]; zaragozic acid [Homo sapiens]; zaragozic acid (decrease in plasma cholesterol) [Rattus norvegicus]
Function: metabolism (part of cholesterol biosynthesis pathway) [Cavia porcellus, Mus musculus, Homo sapiens, Rattus norvegicus, Oryctolagus cuniculus, Macaca mulatta]; physiological function (essential role in embryonic development) [Mus musculus]
Localisation: endoplasmic reticulum [Cavia porcellus, Mus musculus, Homo sapiens, Rattus norvegicus, Oryctolagus cuniculus, Macaca mulatta]
Source tissue: liver [Rattus norvegicus]
Variants: K45R (mutation with influence on total cholesterol and non-HDL-C levels) [Cavia porcellus, Mus musculus, Homo sapiens, Oryctolagus cuniculus, Macaca mulatta]
Names used: farnesyldiphosphate farnesyltransferase 1 [Cavia porcellus, Mus musculus, Homo sapiens, Rattus norvegicus, Oryctolagus cuniculus, Macaca mulatta]; FDFT1 [Cavia porcellus, Mus musculus, Homo sapiens, Rattus norvegicus, Oryctolagus cuniculus, Macaca mulatta]; squalene synthase [Cavia porcellus, Mus musculus, Homo sapiens, Rattus norvegicus, Oryctolagus cuniculus, Macaca mulatta]

Pan, J.J.; Bugni, T.S.; Poulter, C.D. Recombinant squalene synthase. synthesis of cyclopentyl non-head-to-tail triterpenes (2009), J. Org. Chem., 74, 7562-7565.
Organisms: Saccharomyces cerevisiae
Substrates and products: 2 farnesyl diphosphate -> presqualene diphosphate + diphosphate (assay at pH 7.2, 30°C, 3 h)
pH optimum: 7.2 (assay at)
Temperature optimum: 30 °C (assay at)
Purification: gel purification and Ni-NTA column purification
Names used: dt-ySQase; SQase; squalene synthase

Uchida, H.; Yamashita, H.; Kajikawa, M.; Ohyama, K.; Nakayachi, O.; Sugiyama, R.; Yamato, K.T.; Muranaka, T.; Fukuzawa, H.; Takemura, M.; Ohyama, K. Cloning and characterization of a squalene synthase gene from a petroleum plant, Euphorbia tirucalli L (2009), Planta, 229, 1243-1252.
Organisms: Euphorbia tirucalli
Protein: EtSS (B9WZW7)
Substrates and products: 2 farnesyl diphosphate -> presqualene diphosphate + diphosphate; presqualene diphosphate + NAD(P)H + H+ -> squalene + diphosphate + NAD(P)+
Localisation: soluble
Variants: overexpression in Euphorbia tirucalli transgenic callus lines, increased amount of phytosterol
Temperature optimum: 37 °C (assay at)
Cloning: expression in Escherichia coli
Names used: EtSS; squalene synthase

Calo, F.; Bondke, A.; Richardson, J.; White, A.; Barrett, A. Total synthesis and determination of the absolute stereochemistry of the squalene synthase inhibitors CJ-13,981 and CJ-13,982 (2009), Tetrahedron Lett., 50, 3388-3390.
Organisms: Homo sapiens
Inhibitors (-): 3-C-carboxy-2,4-dideoxy-2-dodec-11-en-1-ylpentaric acid; 3-C-carboxy-2,4-dideoxy-2-dodecylpentaric acid
Function: metabolism (key enzyme in the isoprenoid pathway)
Application: medicine (attractive target for pharmaceutical discovery in treatment of hypercholestermiae)
Names used: squalene synthase; SSase

Griebenow, N.; Flessner, T.; Buchmueller, A.; Raabe, M.; Bischoff, H.; Kolkhof, P. Identification and optimization of tetrahydro-2H-3-benzazepin-2-ones as squalene synthase inhibitors (2011), Bioorg. Med. Chem. Lett., 21, 2554-2558.
Organisms: Homo sapiens
Inhibitors (-): (1-[[(1R,5S)-7-chloro-5-(2-chlorophenyl)-1-(2-methylpropyl)-2-oxo-1,2,4,5-tetrahydro-3H-3-benzazepin-3-yl]acetyl]piperidin-4-yl)acetic acid; (1R,5S)-7-chloro-5-(2-methoxyphenyl)-1-(2-methylpropyl)-3-[2-oxo-2-(piperidin-1-yl)ethyl]-1,3,4,5-tetrahydro-2H-3-benzazepin-2-one; (2E)-3-[(1R,5S)-3-(carboxymethyl)-7-chloro-5-(2-chlorophenyl)-2-oxo-2,3,4,5-tetrahydro-1H-3-benzazepin-1-yl]-2-methylprop-2-enoic acid; 1-[[(1R,5R)-7-chloro-5-(2,3-dimethoxyphenyl)-1-(2-methylpropyl)-2-oxo-1,2,4,5-tetrahydro-3H-3-benzazepin-3-yl]acetyl]piperidine-4-carboxylic acid; 1-[[(1R,5S)-7-chloro-5-(2,3-dimethoxyphenyl)-1-(2-methylpropyl)-2-oxo-1,2,4,5-tetrahydro-3H-3-benzazepin-3-yl]acetyl]piperidine-4-carboxylic acid; 1-[[(1R,5S)-7-chloro-5-(2-chlorophenyl)-1-(2-methylpropyl)-2-oxo-1,2,4,5-tetrahydro-3H-3-benzazepin-3-yl]acetyl]piperidine-4-carboxylic acid; 1-[[(1R,5S)-7-chloro-5-(2-methoxyphenyl)-1-(2-methylpropyl)-2-oxo-1,2,4,5-tetrahydro-3H-3-benzazepin-3-yl]acetyl]piperidine-4-carboxylic acid; 1-[[(1S,5S)-7-chloro-5-(2,3-dimethoxyphenyl)-1-(2-methylpropyl)-2-oxo-1,2,4,5-tetrahydro-3H-3-benzazepin-3-yl]acetyl]piperidine-4-carboxylic acid; 6-([[(1R,5S)-7-chloro-5-(2-chlorophenyl)-1-(2-methylpropyl)-2-oxo-1,2,4,5-tetrahydro-3H-3-benzazepin-3-yl]acetyl]amino)hexanoic acid; ethyl [(1R,5S)-7-chloro-5-(2-chlorophenyl)-1-(2-methylpropyl)-2-oxo-1,2,4,5-tetrahydro-3H-3-benzazepin-3-yl]acetate; identification and optimization of tetrahydro-2H-3-benzazepin-2-ones as squalene synthase inhibitors, overview; [(1R,5R)-7-chloro-1-(2-methylpropyl)-2-oxo-5-phenyl-1,2,4,5-tetrahydro-3H-3-benzazepin-3-yl]acetic acid; [(1R,5S)-1-benzyl-7-chloro-5-(2-chlorophenyl)-2-oxo-1,2,4,5-tetrahydro-3H-3-benzazepin-3-yl]acetic acid; [(1R,5S)-5-(2-bromophenyl)-7-chloro-1-(2-methylpropyl)-2-oxo-1,2,4,5-tetrahydro-3H-3-benzazepin-3-yl]acetic acid; [(1R,5S)-5-(2-chlorophenyl)-1-(2-methylpropyl)-2-oxo-1,2,4,5-tetrahydro-3H-3-benzazepin-3-yl]acetic acid; [(1R,5S)-5-(2-chlorophenyl)-7-fluoro-1-(2-methylpropyl)-2-oxo-1,2,4,5-tetrahydro-3H-3-benzazepin-3-yl]acetic acid; [(1R,5S)-5-(2-chlorophenyl)-7-methyl-1-(2-methylpropyl)-2-oxo-1,2,4,5-tetrahydro-3H-3-benzazepin-3-yl]acetic acid; [(1R,5S)-7-chloro-5-(2,3-dimethoxyphenyl)-1-(2-methylpropyl)-2-oxo-1,2,4,5-tetrahydro-3H-3-benzazepin-3-yl]acetic acid; [(1R,5S)-7-chloro-5-(2-chlorophenyl)-1-(2-hydroxy-2-methylpropyl)-2-oxo-1,2,4,5-tetrahydro-3H-3-benzazepin-3-yl]acetic acid; [(1R,5S)-7-chloro-5-(2-chlorophenyl)-1-(2-methylpropyl)-2-oxo-1,2,4,5-tetrahydro-3H-3-benzazepin-3-yl]acetic acid; [(1R,5S)-7-chloro-5-(2-methoxyphenyl)-1-(2-methylpropyl)-2-oxo-1,2,4,5-tetrahydro-3H-3-benzazepin-3-yl]acetic acid
IC50: 0.00022 mM for 1-[[(1R,5R)-7-chloro-5-(2,3-dimethoxyphenyl)-1-(2-methylpropyl)-2-oxo-1,2,4,5-tetrahydro-3H-3-benzazepin-3-yl]acetyl]piperidine-4-carboxylic acid (pH and temperature not specified in the publication); 0.00037 mM for (1R,5S)-7-chloro-5-(2-methoxyphenyl)-1-(2-methylpropyl)-3-[2-oxo-2-(piperidin-1-yl)ethyl]-1,3,4,5-tetrahydro-2H-3-benzazepin-2-one (pH and temperature not specified in the publication); 0.00045 mM for 1-[[(1R,5S)-7-chloro-5-(2,3-dimethoxyphenyl)-1-(2-methylpropyl)-2-oxo-1,2,4,5-tetrahydro-3H-3-benzazepin-3-yl]acetyl]piperidine-4-carboxylic acid (pH and temperature not specified in the publication); 0.0005 mM for 1-[[(1R,5S)-7-chloro-5-(2-methoxyphenyl)-1-(2-methylpropyl)-2-oxo-1,2,4,5-tetrahydro-3H-3-benzazepin-3-yl]acetyl]piperidine-4-carboxylic acid (pH and temperature not specified in the publication); 0.00093 mM for 1-[[(1R,5S)-7-chloro-5-(2-chlorophenyl)-1-(2-methylpropyl)-2-oxo-1,2,4,5-tetrahydro-3H-3-benzazepin-3-yl]acetyl]piperidine-4-carboxylic acid (pH and temperature not specified in the publication); 0.0012 mM for [(1R,5S)-7-chloro-5-(2,3-dimethoxyphenyl)-1-(2-methylpropyl)-2-oxo-1,2,4,5-tetrahydro-3H-3-benzazepin-3-yl]acetic acid (pH and temperature not specified in the publication); 0.0014 mM for (1-[[(1R,5S)-7-chloro-5-(2-chlorophenyl)-1-(2-methylpropyl)-2-oxo-1,2,4,5-tetrahydro-3H-3-benzazepin-3-yl]acetyl]piperidin-4-yl)acetic acid (pH and temperature not specified in the publication); 0.0019 mM for [(1R,5S)-7-chloro-5-(2-methoxyphenyl)-1-(2-methylpropyl)-2-oxo-1,2,4,5-tetrahydro-3H-3-benzazepin-3-yl]acetic acid (pH and temperature not specified in the publication); 0.0022 mM for [(1R,5S)-5-(2-bromophenyl)-7-chloro-1-(2-methylpropyl)-2-oxo-1,2,4,5-tetrahydro-3H-3-benzazepin-3-yl]acetic acid (pH and temperature not specified in the publication); 0.0024 mM for 6-([[(1R,5S)-7-chloro-5-(2-chlorophenyl)-1-(2-methylpropyl)-2-oxo-1,2,4,5-tetrahydro-3H-3-benzazepin-3-yl]acetyl]amino)hexanoic acid (pH and temperature not specified in the publication); 0.0033 mM for [(1R,5S)-7-chloro-5-(2-chlorophenyl)-1-(2-methylpropyl)-2-oxo-1,2,4,5-tetrahydro-3H-3-benzazepin-3-yl]acetic acid (pH and temperature not specified in the publication); 0.0055 mM for (2E)-3-[(1R,5S)-3-(carboxymethyl)-7-chloro-5-(2-chlorophenyl)-2-oxo-2,3,4,5-tetrahydro-1H-3-benzazepin-1-yl]-2-methylprop-2-enoic acid (pH and temperature not specified in the publication); 0.0153 mM for [(1R,5R)-7-chloro-1-(2-methylpropyl)-2-oxo-5-phenyl-1,2,4,5-tetrahydro-3H-3-benzazepin-3-yl]acetic acid (pH and temperature not specified in the publication); 0.02 mM for ethyl [(1R,5S)-7-chloro-5-(2-chlorophenyl)-1-(2-methylpropyl)-2-oxo-1,2,4,5-tetrahydro-3H-3-benzazepin-3-yl]acetate (pH and temperature not specified in the publication); 0.02 mM for [(1R,5S)-5-(2-chlorophenyl)-7-methyl-1-(2-methylpropyl)-2-oxo-1,2,4,5-tetrahydro-3H-3-benzazepin-3-yl]acetic acid (pH and temperature not specified in the publication); 0.02 mM for [(1R,5S)-5-(2-chlorophenyl)-7-fluoro-1-(2-methylpropyl)-2-oxo-1,2,4,5-tetrahydro-3H-3-benzazepin-3-yl]acetic acid (pH and temperature not specified in the publication); 0.02 mM for [(1R,5S)-5-(2-chlorophenyl)-1-(2-methylpropyl)-2-oxo-1,2,4,5-tetrahydro-3H-3-benzazepin-3-yl]acetic acid (pH and temperature not specified in the publication); 0.02 mM for [(1R,5S)-7-chloro-5-(2-chlorophenyl)-1-(2-hydroxy-2-methylpropyl)-2-oxo-1,2,4,5-tetrahydro-3H-3-benzazepin-3-yl]acetic acid (pH and temperature not specified in the publication); 0.02 mM for [(1R,5S)-1-benzyl-7-chloro-5-(2-chlorophenyl)-2-oxo-1,2,4,5-tetrahydro-3H-3-benzazepin-3-yl]acetic acid (pH and temperature not specified in the publication); 0.02 mM for 1-[[(1S,5S)-7-chloro-5-(2,3-dimethoxyphenyl)-1-(2-methylpropyl)-2-oxo-1,2,4,5-tetrahydro-3H-3-benzazepin-3-yl]acetyl]piperidine-4-carboxylic acid (pH and temperature not specified in the publication)
Localisation: microsome
Source tissue: liver

Griebenow, N.; Buchmueller, A.; Kolkhof, P.; Schamberger, J.; Bischoff, H. Identification of 4H,6H-[2]benzoxepino[4,5-c][1,2]oxazoles as novel squalene synthase inhibitors (2011), Bioorg. Med. Chem. Lett., 21, 3648-3653.
Organisms: Homo sapiens
Inhibitors (-): (1-[[(3R,5S)-1-[3-(acetyloxy)-2,2-dimethylpropyl]-7-chloro-5-(2,3-dimethoxyphenyl)-2-oxo-1,2,3,5-tetrahydro-4,1-benzoxazepin-3-yl]acetyl]piperidin-4-yl)acetic acid (i.e. lapaquistat acetate or TAK-475); (1-[[(3R,5S)-7-chloro-5-(2,3-dimethoxyphenyl)-1-(3-hydroxy-2,2-dimethylpropyl)-2-oxo-1,2,3,5-tetrahydro-4,1-benzoxazepin-3-yl]acetyl]piperidin-4-yl)acetic acid; (1-[[(6S)-8-chloro-6-(2,3-dimethoxyphenyl)-1-(propan-2-yl)-6,10b-dihydro-1H,4H-[2]benzoxepino[4,5-c][1,2]oxazol-4-yl]acetyl]piperidin-4-yl)acetic acid; 1-[[(1R,5R)-7-chloro-5-(2,3-dimethoxyphenyl)-1-(2-methylpropyl)-2-oxo-1,2,4,5-tetrahydro-3H-3-benzazepin-3-yl]acetyl]piperidine-4-carboxylic acid; 1-[[(6S)-8-chloro-6-(2,3-dimethoxyphenyl)-1-(propan-2-yl)-6,10b-dihydro-1H,4H-[2]benzoxepino[4,5-c][1,2]oxazol-4-yl]acetyl]piperidine-4-carboxylic acid; 2-[(6S)-8-chloro-6-(2,3-dimethoxyphenyl)-1-(propan-2-yl)-6,10b-dihydro-1H,4H-[2]benzoxepino[4,5-c][1,2]oxazol-4-yl]-1-[(3R)-3-hydroxypyrrolidin-1-yl]ethanone; 4H,6H-[2]benzoxepino[4,5-c][1,2]oxazoles as squalene synthase inhibitors, design, synthesis, structure-activity relationship, and pharmacological profiles, overview; N-[[(3R,5S)-7-chloro-5-(2,3-dimethoxyphenyl)-1-(2,2-dimethylpropyl)-2-oxo-1,2,3,5-tetrahydro-4,1-benzoxazepin-3-yl]acetyl]-L-aspartic acid; [(4R,6R)-8-chloro-6-(2,3-dimethoxyphenyl)-1-(propan-2-yl)-6,10b-dihydro-1H,4H-[2]benzoxepino[4,5-c][1,2]oxazol-4-yl]acetic acid; [(4R,6S)-8-chloro-6-(2,3-dimethoxyphenyl)-1-(propan-2-yl)-6,10b-dihydro-1H,4H-[2]benzoxepino[4,5-c][1,2]oxazol-4-yl]acetic acid; [(4S,6R)-8-chloro-6-(2,3-dimethoxyphenyl)-1-(propan-2-yl)-6,10b-dihydro-1H,4H-[2]benzoxepino[4,5-c][1,2]oxazol-4-yl]acetic acid; [(4S,6S)-8-chloro-6-(2,3-dimethoxyphenyl)-1-(propan-2-yl)-6,10b-dihydro-1H,4H-[2]benzoxepino[4,5-c][1,2]oxazol-4-yl]acetic acid; [(6S)-8-chloro-6-(2,3-dimethoxyphenyl)-1-(propan-2-yl)-6,10b-dihydro-1H,4H-[2]benzoxepino[4,5-c][1,2]oxazol-4-yl]acetic acid
IC50: 0.000056 mM for [(4R,6S)-8-chloro-6-(2,3-dimethoxyphenyl)-1-(propan-2-yl)-6,10b-dihydro-1H,4H-[2]benzoxepino[4,5-c][1,2]oxazol-4-yl]acetic acid (pH and temperature not specified in the publication); 0.000112 mM for 1-[[(6S)-8-chloro-6-(2,3-dimethoxyphenyl)-1-(propan-2-yl)-6,10b-dihydro-1H,4H-[2]benzoxepino[4,5-c][1,2]oxazol-4-yl]acetyl]piperidine-4-carboxylic acid (pH and temperature not specified in the publication); 0.000131 mM for (1-[[(6S)-8-chloro-6-(2,3-dimethoxyphenyl)-1-(propan-2-yl)-6,10b-dihydro-1H,4H-[2]benzoxepino[4,5-c][1,2]oxazol-4-yl]acetyl]piperidin-4-yl)acetic acid (pH and temperature not specified in the publication); 0.000162 mM for 2-[(6S)-8-chloro-6-(2,3-dimethoxyphenyl)-1-(propan-2-yl)-6,10b-dihydro-1H,4H-[2]benzoxepino[4,5-c][1,2]oxazol-4-yl]-1-[(3R)-3-hydroxypyrrolidin-1-yl]ethanone (pH and temperature not specified in the publication); 0.000169 mM for [(4S,6R)-8-chloro-6-(2,3-dimethoxyphenyl)-1-(propan-2-yl)-6,10b-dihydro-1H,4H-[2]benzoxepino[4,5-c][1,2]oxazol-4-yl]acetic acid (pH and temperature not specified in the publication); 0.000213 mM for (1-[[(3R,5S)-1-[3-(acetyloxy)-2,2-dimethylpropyl]-7-chloro-5-(2,3-dimethoxyphenyl)-2-oxo-1,2,3,5-tetrahydro-4,1-benzoxazepin-3-yl]acetyl]piperidin-4-yl)acetic acid (pH and temperature not specified in the publication); 0.000223 mM for [(6S)-8-chloro-6-(2,3-dimethoxyphenyl)-1-(propan-2-yl)-6,10b-dihydro-1H,4H-[2]benzoxepino[4,5-c][1,2]oxazol-4-yl]acetic acid (pH and temperature not specified in the publication); 0.00026 mM for (1-[[(3R,5S)-7-chloro-5-(2,3-dimethoxyphenyl)-1-(3-hydroxy-2,2-dimethylpropyl)-2-oxo-1,2,3,5-tetrahydro-4,1-benzoxazepin-3-yl]acetyl]piperidin-4-yl)acetic acid (pH and temperature not specified in the publication); 0.00142 mM for [(4R,6R)-8-chloro-6-(2,3-dimethoxyphenyl)-1-(propan-2-yl)-6,10b-dihydro-1H,4H-[2]benzoxepino[4,5-c][1,2]oxazol-4-yl]acetic acid (pH and temperature not specified in the publication); 0.0055 mM for [(4S,6S)-8-chloro-6-(2,3-dimethoxyphenyl)-1-(propan-2-yl)-6,10b-dihydro-1H,4H-[2]benzoxepino[4,5-c][1,2]oxazol-4-yl]acetic acid (pH and temperature not specified in the publication)
Function: malfunction (Inhibition of squalene synthase leads directly to a reduction in cholesterol biosynthesis and thus to a fall in plasma cholesterol levels. Plasma LDL-cholesterol and triglycerides are lowered by squalene synthase inhibitors); metabolism (squalene synthase catalyzes the conversion of farnesyl pyrophosphate into squalene by reductive condensation. This is a crucial step in cholesterol biosynthesis, squalene serves as the exclusive precursor for cholesterol)
Localisation: microsome
Source tissue: liver

Ichikawa, M.; Ohtsuka, M.; Ohki, H.; Haginoya, N.; Itoh, M.; Sugita, K.; Usui, H.; Suzuki, M.; Terayama, K.; Kanda, A. Discovery of novel tricyclic compounds as squalene synthase inhibitors (2012), Bioorg. Med. Chem., 20, 3072-3093.
Organisms: Rattus norvegicus
Inhibitors (-): (1-[[(3R,5S)-1-[3-(acetyloxy)-2,2-dimethylpropyl]-7-chloro-5-(2,3-dimethoxyphenyl)-2-oxo-1,2,3,5-tetrahydro-4,1-benzoxazepin-3-yl]acetyl]piperidin-4-yl)acetic acid (i.e. lapaquistat acetate or TAK-475); (3S)-1-(3-((4R,6S)-8-chloro-6-(2,3-dimethoxyphenyl)-4H,6H-pyrrolo[1,2-a][4,1]benzoxazepin-4-yl)propanoyl)-3-piperidine carboxylic acid; (3S)-1-[2-[(4R,6S)-8-chloro-6-(2,3-dimethoxyphenyl)-4H,6H-pyrrolo[1,2-a][4,1]benzoxazepin-4-yl]acetyl]-3-piperidinecarboxylic acid; 1-(2-[2-[(4R,6S)-8-chloro-6-(2,3-dimethoxyphenyl)-4H,6H-pyrrolo[1,2-a][4,1]benzoxazepin-4-yl]ethyl]-2H-1,2,3,4-tetrazol-5-yl)cyclopropanecarboxylic acid; 1-(3-((4R,6S)-8-chloro-6-(2,3-dimethoxyphenyl)-4H,6H-pyrrolo[1,2-a][4,1]benzoxazepin-4-yl)propanoyl)-3-azetidine carboxylic acid; 1-[2-[(4R,6S)-8-chloro-6-(2,3-dimethoxyphenyl)-4H,6H-pyrrolo[1,2-a][4,1]benzoxazepin-4-yl]acetyl]-4-piperidinecarboxylic acid; 1-[2-[(4R,6S)-8-chloro-6-(2,3-dimethoxyphenyl)-4H,6H-pyrrolo[1,2-a][4,1]benzoxazepin-4-yl]ethyl]-1H-1,2,3-triazole-4-carboxylic acid; 1-[2-[(4R,6S)-8-chloro-6-(2,3-dimethoxyphenyl)-4H,6H-pyrrolo[1,2-a][4,1]benzoxazepin-4-yl]ethyl]-1H-pyrazole-4-carboxylic acid; 2-(1-(3-[(4R,6S)-8-chloro-6-(2,3-dimethoxyphenyl)-4H,6H-pyrrolo[1,2-a][4,1]benzoxazepin-4-yl]propanoyl)-3-azetidinyl)acetic acid; 2-(1-[2-[(4R,6S)-8-chloro-6-(2,3-dimethoxyphenyl)-4H,6H-pyrrolo[1,2-a][4,1]benzoxazepin-4-yl]acetyl]-4-piperidinyl)acetic acid; 2-(1-[2-[(4R,6S)-8-chloro-6-(2,3-dimethoxyphenyl)-4H,6H-pyrrolo[1,2-a][4,1]benzoxazepin-4-yl]ethyl]-1H-1,2,3-triazol-4-yl)acetic acid; 2-(1-[2-[(4R,6S)-8-chloro-6-(2,3-dimethoxyphenyl)-4H,6H-pyrrolo[1,2-a][4,1]benzoxazepin-4-yl]ethyl]-1H-1,2,3-triazol-5-yl)acetic acid; 2-(1-[2-[(4R,6S)-8-chloro-6-(2,3-dimethoxyphenyl)-4H,6H-pyrrolo[1,2-a][4,1]benzoxazepin-4-yl]ethyl]-1H-pyrazol-3-yl)acetic acid; 2-(1-[2-[(4R,6S)-8-chloro-6-(2,3-dimethoxyphenyl)-4H,6H-pyrrolo[1,2-a][4,1]benzoxazepin-4-yl]ethyl]-1H-pyrazol-4-yl)acetic acid; 2-(1-[2-[(4R,6S)-8-chloro-6-(2,3-dimethoxyphenyl)-4H,6H-pyrrolo[1,2-a][4,1]benzoxazepin-4-yl]ethyl]-1H-pyrazol-5-yl)acetic acid; 2-(1-[2-[(4S,6R)-8-chloro-6-(2,3-dimethoxyphenyl)-4H,6H-pyrrolo[1,2-a][4,1]benzoxazepin-4-yl]acetyl]-4-piperidinyl)acetic acid; 2-(1-[2-[8-chloro-6-(2,3-dimethoxyphenyl)-4H,6H-pyrrolo[1,2-a][4,1]benzoxazepin-4-yl]acetyl]-4-piperidinyl)acetic acid; 2-(1-[3-[(4R,6S)-8-chloro-6-(2,3-dimethoxyphenyl)-4H,6H-pyrrolo[1,2-a][4,1]benzoxazepin-4-yl]propanoyl]-4-piperidinyl)acetic acid; 2-(2-[2-[(4R,6S)-8-chloro-6-(2,3-dimethoxyphenyl)-4H,6H-pyrrolo[1,2-a][4,1]benzoxazepin-4-yl)ethyl]-2H-1,2,3,4-tetrazol-5-yl]-2-methylpropanoic acid; 2-(2-[2-[(4R,6S)-8-chloro-6-(2,3-dimethoxyphenyl)-4H,6H-pyrrolo[1,2-a][4,1]benzoxazepin-4-yl)ethyl]-2H-1,2,3,4-tetrazol-5-yl]acetic acid; 2-(2-[2-[(4R,6S)-8-chloro-6-(2,3-dimethoxyphenyl)-4H,6H-pyrrolo[1,2-a][4,1]benzoxazepin-4-yl]ethyl]-1H-1,2,3,4-tetrazol-5-yl)acetic acid; 2-(4-[2-[(4R,6S)-8-chloro-6-(2,3-dimethoxyphenyl)-4H,6H-pyrrolo[1,2-a][4,1]benzoxazepin-4-yl]acetyl]-1-piperazinyl)acetic acid; 2-(4-[3-[(4R,6S)-8-chloro-6-(2,3-dimethoxyphenyl)-4H,6H-pyrrolo[1,2-a][4,1]benzoxazepin-4-yl]propanoyl]-2-oxo-1-piperazinyl)acetic acid; 2-([2-[(4R,6S)-8-chloro-6-(2,3-dimethoxyphenyl)-4H,6H-pyrrolo[1,2-a][4,1]benzoxazepin-4-yl]acetyl]amino)acetic acid; 2-[(1-[2-[(4R,6S)-8-chloro-6-(2,3-dimethoxyphenyl)-4H,6H-pyrrolo[1,2-a][4,1]benzoxazepin-4-yl]ethyl]-1H-1,2,3-triazol-4-yl)methoxy]-2-ethylbutanoic acid; 2-[(1-[2-[(4R,6S)-8-chloro-6-(2,3-dimethoxyphenyl)-4H,6H-pyrrolo[1,2-a][4,1]benzoxazepin-4-yl]ethyl]-1H-1,2,3-triazol-4-yl)methoxy]-2-methylpropanoic acid; 2-[(1-[2-[(4R,6S)-8-chloro-6-(2,3-dimethoxyphenyl)-4H,6H-pyrrolo[1,2-a][4,1]benzoxazepin-4-yl]ethyl]-1H-1,2,3-triazol-4-yl)methoxy]acetic acid; 2-[(1-[3-[(4R,6S)-8-chloro-6-(2,3-dimethoxyphenyl)-4H,6H-pyrrolo[1,2-a][4,1]benzoxazepin-4-yl]propanoyl]-4-piperidinyl)methoxy]acetic acid; 2-[(1-[3-[(4R,6S)-8-chloro-6-(2,3-dimethoxyphenyl)-4H,6H-pyrrolo[1,2-a][4,1]benzoxazepin-4-yl]propanoyl]-4-piperidinyl)oxy]acetic acid; 2-[(2-[2-[(4R,6S)-8-chloro-6-(2,3-dimethoxyphenyl)-4H,6H-pyrrolo[1,2-a][4,1]benzoxazepin-4-yl]ethyl]-2H-1,2,3,4-tetrazol-5-yl)methoxy]-2-methylpropanoic acid
Inhibitors (-): 2-[1,8-dichloro-6-(2,3-dimethoxyphenyl)-4H,6H-pyrrolo[1,2-a][4,1]benzoxazepin-4-yl]acetic acid; 2-[2-[(4R,6S)-8-chloro-6-(2,3-dimethoxyphenyl)-4H,6H-pyrrolo[1,2-a][4,1]benzoxazepin-4-yl]ethyl]-2H-1,2,3,4-tetrazol-5-carboxylic acid; 2-[8-chloro-6-(1-naphthyl)-4H,6H-pyrrolo[1,2-a][4,1]benzoxazepin-4-yl]acetic acid; 2-[8-chloro-6-(2,3-dichlorobenzoyl)-4H,6H-pyrrolo[1,2-a][4,1]benzoxazepin-4-yl]acetic acid; 2-[8-chloro-6-(2,3-dihydro-1,4-benzodioxin-5-yl)-4H,6H-pyrrolo[1,2-a][4,1]benzoxazepin-4-yl]acetic acid; 2-[8-chloro-6-(2,3-dimethoxyphenyl)-1-(4-morpholinylmethyl)-4H,6H-pyrrolo[1,2-a][4,1]benzoxazepin-4-yl]acetic acid; 2-[8-chloro-6-(2,3-dimethoxyphenyl)-1-[(dimethylamino)methyl]-4H,6H-pyrrolo[1,2-a][4,1]benzoxazepin-4-yl]acetic acid; 2-[8-chloro-6-(2,3-dimethoxyphenyl)-4H,6H-pyrrolo[1,2-a][4,1]benzoxazepin-4-yl]acetic acid; 3-(2-[2-[(4R,6S)-8-chloro-6-(2,3-dimethoxyphenyl)-4H,6H-pyrrolo[1,2-a][4,1]benzoxazepin-4-yl]ethyl]-2H-1,2,3,4-tetrazol-5-yl)propanoic acid; 3-([2-[(4R,6S)-8-chloro-6-(2,3-dimethoxyphenyl)-4H,6H-pyrrolo[1,2-a][4,1]benzoxazepin-4-yl]acetyl]amino)benzoic acid; 3-([2-[(4R,6S)-8-chloro-6-(2,3-dimethoxyphenyl)-4H,6H-pyrrolo[1,2-a][4,1]benzoxazepin-4-yl]acetyl]amino)propionic acid; 3-[(1-[3-[(4R,6S)-8-chloro-6-(2,3-dimethoxyphenyl)-4H,6H-pyrrolo[1,2-a][4,1]benzoxazepin-4-yl]propanoyl]-4-piperidinyl)oxy]propanoic acid; 3-[(4R,6S)-8-chloro-6-(2,3-dimethoxyphenyl)-4H,6Hpyrrolo[1,2-a][4,1]benzoxazepin-4-yl]propionic acid; 4-[3-[(4R,6S)-8-chloro-6-(2,3-dimethoxyphenyl)-4H,6H-pyrrolo[1,2-a][4,1]benzoxazepin-4-yl]propanoyl]-2-morpholine carboxylic acid; methyl 2-[8-chloro-6-(2,3-dimethoxyphenyl)-4H,6Hpyrrolo[1,2-a][4,1]benzoxazepin-4-yl]acetate; design, synthesis, and identification of highly potent benzhydrol derivatives as squalene synthase inhibitors, design of tricyclic pyrrolobenzoxazepine derivatives, overview